Pre-NOTCH Expression and Processing

Organism: Homo sapiens
Source: Reactome R-HSA-1912422

Parent pathway: Signaling by NOTCH
Sub-pathways:
- Pre-NOTCH Transcription and Translation
- Pre-NOTCH Processing in Golgi
- Pre-NOTCH Processing in the Endoplasmic Reticulum

In humans and other mammals the NOTCH gene family has four members, NOTCH1, NOTCH2, NOTCH3 and NOTCH4, encoded on four different chromosomes. Their transcription is developmentally regulated and tissue specific, but very little information exists on molecular mechanisms of transcriptional regulation. Translation of NOTCH mRNAs is negatively regulated by a number of recently discovered microRNAs (Li et al. 2009, Pang et al.2010, Ji et al. 2009, Kong et al. 2010, Marcet et al. 2011, Ghisi et al. 2011, Song et al. 2009, Hashimoto et al. 2010, Costa et al. 2009).
The nascent forms of NOTCH precursors, Pre-NOTCH1, Pre-NOTCH2, Pre-NOTCH3 and Pre-NOTCH4, undergo extensive posttranslational modifications in the endoplasmic reticulum and Golgi apparatus to become functional. In the endoplasmic reticulum, conserved serine and threonine residues in the EGF repeats of NOTCH extracellular domain are fucosylated and glucosylated by POFUT1 and POGLUT1, respectively (Yao et al. 2011, Stahl et al. 2008, Wang et al. 2001, Shao et al. 2003, Acar et al. 2008, Fernandez Valdivia et al. 2011).
In the Golgi apparatus, fucose groups attached to NOTCH EGF repeats can be elongated by additional glycosylation steps initiated by fringe enzymes (Bruckner et al. 2000, Moloney et al. 2000, Cohen et al. 1997, Johnston et al. 1997, Chen et al. 2001). Fringe-mediated modification modulates NOTCH signaling but is not an obligatory step in Pre-NOTCH processing. Typically, processing of Pre-NOTCH in the Golgi involves cleavage by FURIN convertase (Blaumueller et al. 1997, Logeat et al. 1998, Gordon et al. 2009, Rand et al. 2000, Chan et al. 1998). The cleavage of NOTCH results in formation of mature NOTCH heterodimers that consist of NOTCH extracellular domain (NEC i.e. NECD) and NOTCH transmembrane and intracellular domain (NTM i.e. NTMICD). NOTCH heterodimers translocate to the cell surface where they function in cell to cell signaling.
PMID: 19714243, 19773441, 21602795, 10669757, 20080834, 9653148, 20495621, 9187150, 9244302, 12486116, 9207795, 19723635, 18347015, 10935626, 11524432, 21490058, 10935637, 21464368, 9727485, 11707585, 19701457, 20351093, 20805998, 18243100, 21551231

Participating genes (sub-pathways included) (94): AGO1, AGO2, AGO3, AGO4, ATP2A1, ATP2A2, ATP2A3, B4GALT1, CCND1, CREBBP, E2F1, E2F3, ELANE, ELF3, EP300, FURIN, H2AB1, H2AC14, H2AC18, H2AC20, H2AC4, H2AC6, H2AC7, H2AJ, H2AX, H2AZ2, H2BC1, H2BC11, H2BC12, H2BC12L, H2BC13, H2BC14, H2BC15, H2BC17, H2BC21, H2BC26, H2BC3, H2BC4, H2BC5, H2BC9, H3-3A, H3C1, H3C15, H4C1, JUN, KAT2A, KAT2B, LFNG, MAML1, MAML2, MAML3, MAMLD1, MFNG, MIR150, MIR181C, MIR200B, MIR200C, MIR206, MIR302A, MIR34A, MIR34B, MIR34C, MIR449A, MIR449B, MIR449C, MOV10, NOTCH1, NOTCH2, NOTCH2NLA, NOTCH2NLB, NOTCH2NLC, NOTCH2NLR, NOTCH3, NOTCH4, POFUT1, POGLUT1, PRKCI, RAB6A, RBPJ, RFNG, RUNX1, SEL1L, SIRT6, SNW1, ST3GAL3, ST3GAL4, ST3GAL6, TFDP1, TFDP2, TMED2, TNRC6A, TNRC6B, TNRC6C, TP53